Organism: Homo sapiens

Regulation collected from pathway and interaction resources:
1. TRIM28 (Transcription intermediary factor 1-beta) acts on [this gene product] [HINT, HPRD, PhosphoPoint, SPIKE; PMID 12682018, 31403225]
2. Binding partners, no direction known: VHL [HPRD, Lit-BM-17; PMID 12682018]

Intercellular roles and location: intracellular

Target: ZNF197
Identifier: O14709
Protein name: Zinc finger protein 197